Spermidine induces cytoprotective autophagy of female germline stem cells in vitro and ameliorates aging caused by oxidative stress through upregulated sequestosome-1/p62 expression
Spermidine induces cytoprotective autophagy of female germline stem cells in vitro and ameliorates aging caused by oxidative stress through upregulated sequestosome-1/p62 expression. Xiaoyan Yuan, et al. Cell Biosci. 2021;11:107. PMC8186080, F7

Proposed model of the regulatory mechanism of SPD-induced cytoprotective autophagy. SPD initiated autophagy via PI3K/AKT/mTOR signaling pathway. As a downstream target of the AKT/mTOR pathway, p62 may be a target protein for anti-aging. SPD maybe upregulate Bcl-2 mRNA and inhibit apoptosis

Text mining of the figure suggests these Homo sapiens genes: ATG12, ATG13, ATG16L1, MTOR
Text mining of the figure suggests these Mus musculus genes: Atg12, Atg13, Atg16l1, Mtor
